One subsystem of Kluyveromyces_marxianus-GEM, a genome-scale metabolic model of Kluyveromyces marxianus: 2 reactions and 1 gene.

1. cis-2-methyl-5-isopropylhexa-2,5-dienoyl-CoA[c]+H2O[c]<=>3-hydroxy-2,6-dimethyl-5-methylene-heptanoyl-CoA[c]
   cis-2-methyl-5-isopropylhexa-2,5-dienoyl-CoA + H2O <-> 3-hydroxy-2,6-dimethyl-5-methylene-heptanoyl-CoA  (cytoplasm)
   Genes: FOX2 [KLMA_70426]

2. H2O[c]+trans-2-methyl-5-isopropylhexa-2,5-dienoyl-CoA[c]<=>3-hydroxy-2,6-dimethyl-5-methylene-heptanoyl-CoA[c]
   H2O + trans-2-methyl-5-isopropylhexa-2,5-dienoyl-CoA <-> 3-hydroxy-2,6-dimethyl-5-methylene-heptanoyl-CoA  (cytoplasm)
   Genes: FOX2 [KLMA_70426]

Subsystem: Limonene and pinene degradation